PART1/AC007728
Non-coding RNA-related FCGBP downregulation in head and neck squamous cell carcinoma: a novel biomarker for predicting paclitaxel resistance and immunosuppressive microenvironment. Qin Ding, et al. Sci Rep. 2024;14(NA). PMC10891054, F9

Schematic model of the PART1/AC007728.2/LINC00885/hsa-miR-877-5p/ FCGBP axis as a prospective regulatory pathway in HNSC

Automatic matches of the figure's words to Homo sapiens gene names (unchecked): PART1, LINC00885, FCGBP
